Pathway figure: Oxidative fumarase FumC is a key contributor for E. coli fitness under iron-limitation and during UTI
Paper: The oxidative fumarase FumC is a key contributor for E. coli fitness under iron-limitation and during UTI. Stephanie D. Himpsl, et al. PLoS Pathog. 2020 Feb;16(2):e1008382. PMC7064253, Fig 1
Candidate Homo sapiens genes, from OCR of the figure and alias matching: PAEP, SDHB, FXN

Caption: Reactions and targeted genes (sdhB, fumA, fumC) of the oxidative TCA cycle are denoted by black arrows and black font. Reactions and targeted genes (fumB, frdA) of the branched, reductive TCA pathway are denoted by red arrows and red font. NADH and FADH2 are generated during reactions of the oxidative TCA cycle. Arrows indicate the direction of each reaction.
